Curated chemical-gene interactions, Comparative Toxicogenomics Database
Organism: organism not stated

The compound results in decreased activity of protein:
- DBH (PMID 9072070)

Compound: Carbon Disulfide (MeSH D002246)
